SBML model, repository matthiaskoenig/sbmlutils: ODE bounds submodel

Diauxic Growth Model
Description
Dynamic Flux Balance Analysis of Diauxic Growth in Escherichia coli
The key variables in the mathematical model of the metabolic network are the glucose concentration (Glcxt), the acetate concentration (Ac), the biomass concentration (X), and the oxygen concentration (O2) in the gas phase.
This file has been produced by Matthias Koenig.
Copyright © 2017 Matthias Koenig
Redistribution and use of any part of this model, with or without modification, are permitted provided that the following conditions are met:
Redistributions of this SBML file must retain the above copyright notice, this list of conditions and the following disclaimer.
Redistributions in a different form must reproduce the above copyright notice, this list of conditions and the following disclaimer in the documentation and/or other materials provided with the distribution.

Compartments: bioreactor (size 1)

Species
- glucose: symbol Glcxt; initial 10.8
- acetate: symbol Ac; initial 0.4
- oxygen: symbol O2; initial 0.21
- biomass: symbol X; initial 0.001

Rules and equations
- ub_vGlcxt = Vmax_vGlcxt * Glcxt / (Km_vGlcxt + Glcxt)
- lb_EX_Ac = max(lb_default, (-Ac) * bioreactor / dt)
- lb_EX_Glcxt = max(lb_default, (-Glcxt) * bioreactor / dt)
- lb_EX_O2 = max(lb_default, (-O2) * bioreactor / dt)
- lb_EX_X = max(lb_default, (-X) * bioreactor / dt)
- ub_EX_Ac = min(ub_default, Ac * bioreactor / dt)
- ub_EX_Glcxt = min(ub_default, Glcxt * bioreactor / dt)
- ub_EX_O2 = min(ub_default, O2 * bioreactor / dt)
- ub_EX_X = min(ub_default, X * bioreactor / dt)

Functions
- max(x, y) = {x if x > y; otherwise y}
- min(x, y) = {x if x < y; otherwise y}

Parameters
dt (fba timestep) = 0.1 3600*second; Vmax_vGlcxt = 10 10^-3 mole 3600*second^-1; Km_vGlcxt = 0.015 10^-3 mole litre^-1; zero (zero bound) = 0 10^-3 mole 3600*second^-1; lb_default (default lower bound) = -1000 10^-3 mole 3600*second^-1; ub_default (default upper bound) = 1000 10^-3 mole 3600*second^-1